Caption: Oestrogen receptor and polyphenols – a proposed mechanism of action, taking into account two main ERs regulatory actions; classical (direct) and tethered pathway.
Paper: Bioactive polyphenols and cardiovascular disease: chemical antagonists, pharmacological agents or xenobiotics that drive an adaptive response?. Katarzyna Goszcz, et al. Br J Pharmacol. 2017 Jun;174(11):1209-1225. PMC5429332, F5
Pathway figure: Oestrogen receptor and polyphenols – a proposed mechanism of action, taking into account two main ERs regulatory actions; classical (direct) and tethered pathway
